2 reactions in ModelSEED biochemistry, ordered through shared intermediates.

1. D-Glucose + Esculetin => H2O + Cichoriin
  cichoriin transglucosylase (beta-glucosidase activity), rxn45827; dG'0 -13.7 +/- 0.4 kcal/mol (eQuilibrator)
2. UDP-glucose + Esculetin => UDP + H+ + Cichoriin
  UDPG:o-dihydroxycoumarin 7-O-glucosyltransferase, rxn48229; dG'0 -18.3 +/- 0.5 kcal/mol (eQuilibrator)

The MetaCyc pathway above is cichoriin interconversion.
Classes: Coumarin Biosynthesis; Interconversions; Activation/Inactivation/Interconversion; Phenylpropanoid Derivative Biosynthesis; Secondary Metabolite Biosynthesis